Pathway figure: Neural regulations of the tumor microenvironment
Paper: Neural regulations of the tumor microenvironment. Anthony C. Restaino, et al. FASEB Bioadv. 2022 Jan;4(1):29-42. PMC8728107, F2
Candidate Homo sapiens genes, from OCR of the figure and alias matching: SRC, RAMP1, CALCRL

Caption: Sensory nerve signaling in tumor cells. Various studies have identified sensory neuropeptide signaling as a mediator of tumor cell proliferation and cancer progression. Here we outline downstream components of the sensory nerve signaling pathway involved in these aspects of tumor biology through substance P and CGRP signaling. Created with BioRender.com
